Automatic matches of the figure's words to Homo sapiens gene names (unchecked): S100A4, ULK2, ULK1, LOXL3, CCS, BRAF, MITF

Caption: Dual role of copper in melanoma. While excessive levels of copper can cause distinct detrimental effects in melanoma, including oxidative stress, different types of cell death, and suppression of tumor progression-associated mechanisms, a well-balanced level of copper is necessary for multiple melanoma-relevant features. Copper influences or is directly bound to multiple proteins that are involved in signaling pathways regulating melanoma cell survival, autophagy, genome stability, proliferation, pigmentation, and metabolism. Extracellular signal-regulated kinase 1/2 (ERK1/2); fibroblast growth factor-1 (FGF-1); lysyl oxidase-like 3 (LOXL3); mitogen-activated protein kinase 1/2 (MEK1/2); metallothioneins (MTs); microphthalmia-associated transcription factor (MITF); nuclear factor-kappa B (NF-κB); oxidative phosphorylation (OXPHOS); peroxisome proliferator-activated receptor γ coactivator 1α (PGC1α); S100 calcium-binding protein A4 (S100A4); tumor necrosis factor-alpha (TNF-α); tyrosinase (TYR); tyrosinase-related protein (TYRP); Unc-51-like autophagy activating kinase 1/2 (ULK1/2); unfolded protein response (UPR); vascular endothelial growth factor (VEGF)
Paper: Copper in melanoma: At the crossroad of protumorigenic and anticancer roles. Natalia Chrzan, et al. Redox Biol. 2025 Apr;81(NA). PMC11880738, F5
Pathway figure: Dual role of copper in melanoma
